Heme O biosynthesis in Acidovorax sp. (strain JS42)

Class: Porphyrin-containing compound metabolism

Sub-pathway: heme O from protoheme
Step 1 of 1: Protoheme IX farnesyltransferase, gene ctaB (Ajs_3527), UniProt A1WBL5, EC 2.5.1.141
  heme b + (2E,6E)-farnesyl diphosphate + H2O = Fe(II)-heme o + diphosphate [RHEA:28070]
  Location: Cell inner membrane; Multi-pass membrane protein
  Function: Converts heme B (protoheme IX) to heme O by substitution of the vinyl group on carbon 2 of heme B porphyrin ring with a hydroxyethyl farnesyl side group.
  Evidence for the pathway: by sequence model
